Keizer1996_Ryanodine_receptor_adaptation (BioModels BIOMD0000000060)

Organism: cellular organisms
Publication: PMID 8968617
Annotated as: KEGG map04020, GO:0005219, GO:0048763, GO:0019722

The model reproduces the time profile of Open probability of the ryanodine receptor as shown in Fig 2A and 2B of the paper. The model was successfully tested on MathSBML and Jarnac.

Compartments: compartment (size 1) GO:0005623

Species
- Pc1: initial 0.963; UniProt P21817 RYR1
- Po2: initial 0; UniProt P21817 RYR1
- Po1: initial 0; UniProt P21817 RYR1
- Pc2: initial 0.037; UniProt P21817 RYR1

Reactions
1. Closed_state_1: Po1 <=> Pc1
   modifier: Po1
   rate = ka_minus * Po1 - ka_plus * Ca^n * Pc1
   with ka_minus = 28.8 per second, ka_plus = 1500 microM-4sec-1, Ca = 0.9 microM, n = 4
   GO:0005219
2. Open_state_2: Po1 <=> Po2
   modifier: Po1
   rate = kb_plus * Ca^m * Po1 - kb_minus * Po2
   with kb_plus = 1500 microM-3sec-1, Ca = 0.9 microM, m = 3, kb_minus = 385.9 per second
   GO:0005219
3. Closed State 2: Po1 <=> Pc2
   modifier: Po1
   rate = kc_plus * Po1 - kc_minus * Pc2
   with kc_plus = 1.75 per second, kc_minus = 0.1 per second
   GO:0005219

Rules and equations
- Open_probability = Po1 + Po2